Regulon: SiaR regulon
Organism: Photobacterium profundum SS9
Source: RegPrecise 3
Regulator type: Transcription factor
Regulation mode: repressor
Size: 9 genes in 4 operons
Method: comparative genomics reconstruction; positions are relative to the first gene's start codon
Biological process: Sialic acid utilization
Effector: Glucosamine-6-phosphate
Regulator family: RpiR
Regulator locus tag: PBPRA2286
Regulog: SiaR - Vibrionales

Regulated operons:
Operon siaP-siaS-siaT
  Site: TTTGAAGAAAACCTTCATA at -118 (score 4.8)
  siaP (PBPRA2281): Sialic acid-binding periplasmic protein SiaP (N-acetylneuraminic-binding protein) (Neu5Ac-binding protein)(Extracytoplasmic solute receptor protein siaP)
  siaS (PBPRA2280): TRAP-type transport system, small permease component, N-acetylneuraminate transporter
  siaT (PBPRA2279): TRAP-type transport system, large permease component, N-acetylneuraminate transporter / TRAP-type transport system, small permease component, N-acetylneuraminate transporter
Operon nanE-nanK-nanT-yhcH
  Sites: TATGGAGTTAGGCTCCATT at -226 (score 5); GTTGAAGTAAAACTTCATC at -105 (score 5.2); GGTGGAGTTAAACTTCATT at -78 (score 5.5)
  nanE (PBPRA2285): N-acetylmannosamine-6-phosphate 2-epimerase (EC 5.1.3.9)
  nanK (PBPRA2284): N-acetylmannosamine kinase (EC 2.7.1.60)
  nanT (PBPRA2283): Sialic acid transporter (permease) NanT
  yhcH (PBPRA2282): Uncharacterized protein yhcH
Operon siaR
  Site: TATGGAGTTTAGCTTCACA at -83 (score 5.3)
  siaR (PBPRA2286): Sialic acid utilization regulator, RpiR family
Operon nanA
  Site: TGTGAAGTTTAACTTCGCT at -38 (score 5.1)
  nanA (PBPRA2287): N-acetylneuraminate lyase (EC 4.1.3.3)
